Rrnad1: innate immunity interactions
Curated in InnateDB. Organism: Mus musculus.

Complex of 291 interactors (physical association; G3bp1 rna, Mug1 rna, Sepsecs rna, Kif24 rna, Rtn3 rna, Tmem210 rna, Bpifb5 rna, Bcas1 rna, Mamld1 rna, 4933411K16Rik rna, Mfge8 rna, Tead3 rna, Cope rna, P4htm rna, Dnttip1 rna, Rab11fip2 rna, Dnajc10 rna, Src rna, Fbxo28 rna, Fstl4 rna, Mrpl15 rna, Zc3h10 rna, Mob3b rna, Mt4 rna, Bdkrb1 rna, Hmox1 rna, 6030452D12Rik rna, Ubr3 rna, Ikbke rna, Ctnna1 rna, Dcaf7 rna, Kndc1 rna, Camk1g rna, Dcaf5 rna, Hira rna, Ranbp2 rna, Kpnb1 rna, Mink1 rna, BC025446 rna, 1700019G17Rik rna, Ddx17 rna, Taar9 rna, Pgf rna, Mapk8ip2 rna, Rps2 rna, Slc25a4 rna, Chid1 rna, Slc25a1 rna, Pycrl rna, Tmprss3 rna, Gm6460 rna, Draxin rna, Tnxb rna, Fus rna, Rangap1 rna, Stk17b rna, Gtpbp6 rna, Fgfr4 rna, Miox rna, 2310061C15Rik rna, Tnrc6c rna, Nlrc5 rna, Epn1 rna, Dlst rna, Neu1 rna, Asb13 rna, Rere rna, Luc7l2 rna, Srsf1 rna, Ccnc rna, Ebf4 rna, Chd4 rna, Mknk2 rna, Hadh rna, Scarf2 rna, 2310036O22Rik rna, Acsf2 rna, Cxcr4 rna, Ddi2 rna, Mtch2 rna, Zfp692 rna, Ifngr2 rna, March6 rna, Rundc3a rna, Snhg3 rna, Kpna2 rna, Sox15 rna, BC005537 rna, Hdac10 rna, Pcsk7 rna, Npm3 rna, Pfkl rna, Gabarap rna, Serpina10 rna, Ddx51 rna, Sdk2 rna, Csnk1g2 rna, Pi4ka rna, Rnf115 rna, Sumo3 rna, Gnpat rna, Masp2 rna, Tbrg4 rna, Vamp2 rna, Sdf2l1 rna, Alg9 rna, Cth rna, Parvg rna, Tssk5 rna, Sh3rf1 rna, Zranb2 rna, Sec24c rna, Recql5 rna, Psmd6 rna, Parl rna, Rsl24d1 rna, Rnf5 rna, Mdn1 rna, Rab4b rna, Rexo1 rna, Thumpd3 rna, Atp13a2 rna, Pou2af1 rna, Timm23 rna, Chd3 rna, Tmbim6 rna, Ifrd2 rna, Srsf5 rna, Gnas rna, Smg5 rna, Hnrnpab rna, Mal rna, Pex19 rna, Srpr rna, Rnf4 rna, Olfr1163 rna, Traf2 rna, Bap1 rna, Aspa rna, Shisa5 rna, Acaca rna, Ddx50 rna, Olfr684 rna, Rbx1 rna, Coq6 rna, Dtnb rna, Eif4g1 rna, Morc2a rna, Opn5 rna, Anapc2 rna, Lrrc33 rna, Rabggtb rna, Pdia6 rna, Tcf3 rna, Glt8d1 rna, Wdr61 rna, Inhbb rna, Adnp2 rna, Ilf3 rna, Ubp1 rna, Ranbp3 rna, R3hdm1 rna, Mcm7 rna, Xrn2 rna, Hiat1 rna, Mcm4 rna, Pa2g4 rna, P2rx4 rna, Dand5 rna, Slc29a1 rna, Elovl1 rna, Ccna2 rna, Rbm38 rna, Dtymk rna, Appbp2 rna, ORF61 rna, Mef2d rna, Mkrn1 rna, Tkt rna, Ddx49 rna, Dgkz rna, Amy1 rna, Nat10 rna, Ankzf1 rna, Cabin1 rna, Ptp4a2 rna, Lactb2 rna, Pml rna, Imp3 rna, Polr2d rna, Bst2 rna, Emd rna, 2010204K13Rik rna, D4Wsu53e rna, Lrrc71 rna, Rcl1 rna, Arhgap23 rna, Ahcy rna, Bhlhe40 rna, Cyb5r1 rna, Bag3 rna, Ivns1abp rna, Lphn1 rna, Ak2 rna, Spcs3 rna, Tug1 rna, Nedd8 rna, B4galt1 rna, Pitpnm2 rna, 2410001C21Rik rna, Actc1 rna, Rasal1 rna, Rnf123 rna, TDPOZ1 rna, 1300001I01Rik rna, Xrcc6bp1 rna, Rer1 rna, Cyb5b rna, Pcnp rna, Stmn1 rna, Nup62 rna, Gna11 rna, Ncapd2 rna, Dpp7 rna, Vipas39 rna, Arfgap1 rna, Cd72 rna, Mll2 rna, Klhdc2 rna, Mll3 rna, Rmnd1 rna, 2810008D09Rik rna, Wdr77 rna, Slc35c2 rna, Tlk2 rna, Pdcd6 rna, Irf3 rna, Rgl2 rna, Rrnad1 rna, Clk1 rna, BC005624 rna, Zcchc17 rna, Fermt3 rna, Dync1li1 rna, Ing4 rna, Ace rna, Mettl22 rna, Tef rna, Dnaja3 rna, Pafah1b3 rna, Pdcd11 rna, Atp2a1 rna, Sall1 rna, Ctsa rna, Atg4d rna, Rbm6 rna, Slc25a12 rna, Psmb7 rna, Dctn2 rna, Ino80 rna, Chtop rna, Fbxl3 rna, Bmi1 rna, Csnk1d rna, Arl1 rna, Clcn4-2 rna, Tuba3a rna, Oxct1 rna, Trim25 rna, Tbc1d23 rna, Pnp rna, Mbtd1 rna, Trim11 rna, Akt3 rna, Kif1c rna, Prpsap1 rna, Smap2 rna, Larp1 rna, Olfr456 rna, Supt4h1 rna, Spata2 rna, Uhrf1bp1l rna, Sae1 rna). rna immunoprecipitation, B cell, spleen, PMID 23553835